Reaction: NADP+ + Acyl-[acyl-carrier protein] <-> H+ + NADPH + trans-2,3-Dehydroacyl-[acyl-carrier protein] (SABIO-RK)
Pathways: Fatty acid biosynthesis; Metabolic pathways
KEGG Reaction: R01404